Reaction: UTP (MNXM1101474) + PROTEIN-PII2 (MNXM680872) = diphosphate (MNXM11) + URIDYLYL-PII2 (MNXM722417)
Not balanced or not checked.

The same reaction in each source database:
- ModelSEED: UTP + PROTEIN-PII2 = PPi + URIDYLYL-PII2

Names: RXN0-801.c; [protein-PII] uridylyltransferase
EC numbers: 2.7.7.59 ([protein-PII] uridylyltransferase)
Source identifiers: ModelSEED rxn28794
MetaNetX MNXR178527
